A biosynthetic gene cluster
Organism: Hyalangium minutum (NCBI taxon 394096)
Biosynthetic class: NRPS, Type I (thioesterases mchC (Type I); release by macrolactonization); PKS, Iterative type I
Locus: KX622589.1
Annotation: completeness complete, quality questionable.

Genes, in cluster order
- APZ78698.1 (885 aa, + strand): uncharacterized protein
- APZ78699.1 (213 aa, - strand): uncharacterized protein
- APZ78700.1 (115 aa, + strand): pilus assembly protein PilZ
- APZ78701.1 (516 aa, - strand): amino acid dehydrogenase
- mchA (APZ78702.1; 2166 aa, + strand): polyketide synthase. predicted role: biosynthetic; domain order PKS_KS(Hybrid-KS) - PKS_AT - PKS_DH - PKS_ER - PKS_KR - PKS_PP
- mchB (APZ78703.1; 3049 aa, + strand): nonribosomal peptide synthetase. predicted role: biosynthetic; domain order Condensation_LCL - AMP-binding - nMT - PCP - Condensation_LCL - AMP-binding - PCP - Epimerization - TIGR01720
- mchC (APZ78704.1; 4466 aa, + strand): nonribosomal peptide synthetase. predicted role: biosynthetic; domain order NRPS-COM_Nterm - Condensation_DCL - AMP-binding - PCP - Condensation_LCL - AMP-binding - PCP - Condensation_LCL - AMP-binding - PCP - Condensation_LCL - AMP-binding - PCP - Thioesterase
- mchD (APZ78705.1; 158 aa, + strand): membrane protein
- APZ78706.1 (438 aa, + strand): uncharacterized protein
- APZ78707.1 (249 aa, + strand): ABC transporter ATP-binding protein. predicted role: transport
- APZ78708.1 (463 aa, + strand): ABC transporter permease
- APZ78709.1 (269 aa, + strand): uncharacterized protein

Assembly line
Module 1 on mchA (PKS modular): ketosynthase - acyltransferase - dehydratase - enoylreductase - ketoreductase - ACP. iterative
Module 2 on mchB (NRPS type1): condensation (LCL) - adenylation selecting threonine [Sequence-based prediction] - methyltransferase
Module 3 on mchB (NRPS type1): condensation (LCL) - adenylation selecting alanine [Sequence-based prediction] - epimerase
Module 4 on mchC (NRPS type1): condensation (DCL) - adenylation selecting leucine [Sequence-based prediction]
Module 6 on mchC (NRPS type1): condensation (LCL) - adenylation selecting alanine [Sequence-based prediction]
Module 7 on mchC (NRPS type1): condensation (LCL) - adenylation selecting glutamine [Sequence-based prediction]

References: PMID 28128551

This cluster makes myxochromide D (MIBiG BGC0001419).

Compounds
- myxochromide D: C39H56N6O8, 736.4160 Da; SMILES C1(=O)N[C@@H](CC(C)C)C(=O)N[C@@H](C)C(=O)N[C@@H](CCC(=O)N)C(=O)O[C@H](C)[C@H](N(C)C(=O)/C=C/C=C/C=C/C=C/C=C/C=C/C=C/CC)C(=O)N[C@@H]1C; structure evidence: Mass spectrometry